Relations of Homo sapiens SALL4 in Comparative Toxicogenomics Database, through Pathway Commons
This database curates links between chemicals and genes. Its gene-to-gene pairs are inferred by rule, often only because both genes are linked to the same chemical, so the cited papers may not show a direct effect.

SALL4 has its expression controlled by FGF2 [PMID 37664457]; NOG [PMID 27188386].
SALL4 is affected by (20S)-ginsenoside Rg3 [PMID 31916386]; 17beta-estradiol [PMID 19167446]; 2,3,7,8-tetrachlorodibenzodioxine [PMID 30203000]; 5-azacytidine [PMID 17546590]; BKM120 [PMID 36139627]; CGP 52608 [PMID 28238834]; Enterolactone [PMID 19167446]; Resveratrol [PMID 19167446, 23557933]; aflatoxin B1 [PMID 30157460]; all-trans-retinoic acid [PMID 21934132, 23724009]; benzo[a]pyrene [PMID 27901495]; bis(2-ethylhexyl) phthalate [PMID 31163220]; bisphenol A [PMID 37567409]; bortezomib [PMID 30067223]; coumestrol [PMID 19167446]; cyclosporin A [PMID 27989131]; dioxygen [PMID 26516004]; dorsomorphin [PMID 27188386]; lead(0) [PMID 28903495]; lenalidomide [PMID 30067223]; methylmercury chloride [PMID 28001369]; paracetamol [PMID 26690555]; pevonedistat [PMID 30067223]; phenylmercury acetate [PMID 26272509, 27188386]; pomalidomide [PMID 30067223].
SALL4 is affected by propanal [PMID 26079696]; silver molecular entity [PMID 29703973]; sodium arsenite [PMID 34032870, 36209798]; sotorasib [PMID 36139627]; sulforaphane [PMID 31838189]; sunitinib [PMID 31533062]; testosterone [PMID 33359661]; thalidomide [PMID 30067223]; thimerosal [PMID 27188386]; trametinib [PMID 36139627]; trichostatin A [PMID 24935251, 26272509, 27188386]; valproic acid [PMID 19136453, 20546886, 21427059, 23179753, 24383497, 24935251 and 3 more]; vorinostat [PMID 27188386].
SALL4 is in a complex with CRBN; RORA.